# TRIM14 (tripartite motif containing 14)

Organism: Homo sapiens
Source: PhosphoSitePlus regulatory sites

Modified sites with a known effect (1):
- K365 ubiquitylation: NRQSWCLkRYDLEYW | domain SPRY | function: molecular association, regulation; intracellular localization | protein binding: IKKG (induced) | note: assembly of the MAVS signalosome, recruitment of IKKG, IFN activation, and NFkB activation | PMID 24379373

Protein type: Transcription regulation
UniProt: Q14142
